Operon: yisJ to yisI operon
Species: Bacillus subtilis 168
Database: SubtiWiki

Genes in order:
1. yisJ (BSU_10740): unknown
2. yisI (BSU_10730): Spo0A-P phosphatase
